Reaction: Deoxyadenosine + Arsenate <-> Adenine + 2-Deoxy-D-ribose 1-arsenate (SABIO-RK)

Salmonella typhimurium: purine-nucleoside phosphorylase (EC 2.4.2.1).
  - Arsenate + Deoxyadenosine => Adenine + 2-Deoxy-D-ribose 1-arsenate; rate law Michaelis-Menten; pH 7.1, 37 °C; concentration(unknown compound) 8.333e-08 to 4.167e-07 katal l^-1, Vmax 0.007033 mol s^-1 g^-1, concentration(Arsenate) 0.05 M, Km(Deoxyadenosine) 0.00043 M, concentration(Deoxyadenosine) 0 to 0.002 M